Relations of Homo sapiens HMGN3-AS1 in Comparative Toxicogenomics Database, through Pathway Commons
Pathway Commons computed the links between genes from records about chemicals. Many just mean that two genes share a chemical or a treatment in the cited papers.

HMGN3-AS1 controls expression of HMGN3 [PMID 33656867].
HMGN3-AS1 has its expression controlled by NOG [PMID 27188386].
HMGN3-AS1 is affected by dorsomorphin [PMID 27188386]; nickel atom [PMID 25583101]; ozone [PMID 33656867]; valproic acid [PMID 25979313, 26272509, 27188386].